butylbenzyl phthalate
Coturnix japonica, Comparative Toxicogenomics Database, MeSH C027561

Interactions in context:
- butylbenzyl phthalate inhibits the reaction [Triiodothyronine binds to TTR protein] (PMID 13129501)
